Curated chemical-gene interactions, Comparative Toxicogenomics Database
Organism: Mus musculus

Interactions in context:
- the compound binds to and results in decreased activity of CHRM3 protein (PMID 11488427)

Compound: darifenacin (MeSH C101207)
